# RARG (retinoic acid receptor gamma)

Organism: Homo sapiens
Source: CollecTRI2
Regulator class: DNA-binding transcription factor
Content: signed links from curated resources and from text mining of abstracts (ExTRI2); counts in brackets are statements of an increase or a decrease

Activated targets (77):
- HBEGF (heparin binding EGF like growth factor): ExTRI2; PMID 32866959
- GDF10 (growth differentiation factor 10): ExTRI2; PMID 18703560
- ACAN (aggrecan): ExTRI2, GEREDB; PMID 19389355
- RET (ret proto-oncogene): ExTRI2; PMID 18439490
- CDK2 (cyclin dependent kinase 2): ExTRI2; PMID 37198667
- STAT3 (signal transducer and activator of transcription 3): ExTRI2 (2 up, 0 down); PMID 36183362
- CXCL16 (C-X-C motif chemokine ligand 16): ExTRI2; PMID 16142401
- AFP (alpha fetoprotein): ExTRI2; PMID 20197465
- STRA8 (stimulated by retinoic acid 8): ExTRI2; PMID 22045663
- HOXA5 (homeobox A5): ExTRI2; PMID 18164278
- CDK4 (cyclin dependent kinase 4): ExTRI2; PMID 37198667
- CCN2 (cellular communication network factor 2): ExTRI2 (2 up, 0 down); PMID 30587607
- AKT1 (AKT serine/threonine kinase 1): ExTRI2 (4 up, 0 down); PMID 28336971, 32616712, 20197465
- CRABP2 (cellular retinoic acid binding protein 2): ExTRI2, TFactS; PMID 23638129
- CCND1 (cyclin D1): ExTRI2 (2 up, 2 down); PMID 23798555, 10419526, 11751425
- CHST10 (carbohydrate sulfotransferase 10): ExTRI2 (2 up, 0 down); PMID 19470764
- STRA6 (signaling receptor and transporter of retinol STRA6): ExTRI2, NTNU Curated (3 up, 0 down); PMID 23264745, 31283017, 7644503
- IRF1 (interferon regulatory factor 1): ExTRI2; PMID 34411225
- FGF21 (fibroblast growth factor 21): ExTRI2; PMID 23430257
- ELN (elastin): ExTRI2; PMID 10919981
- ALPP (alkaline phosphatase, placental): ExTRI2; PMID 8216300
- DUSP1 (dual specificity phosphatase 1): ExTRI2, GEREDB; PMID 12186877
- PITX2 (paired like homeodomain 2): ExTRI2; PMID 14648846
- FBP2 (fructose-bisphosphatase 2): ExTRI2; PMID 18164278
- CCL22 (C-C motif chemokine ligand 22): ExTRI2; PMID 23638129
- ICAM1 (intercellular adhesion molecule 1): ExTRI2, TRRUST, DoRothEA_A (3 up, 0 down); PMID 1355009
- TGM4 (transglutaminase 4): ExTRI2, NTNU Curated (2 up, 0 down); PMID 22362749
- TSLP (thymic stromal lymphopoietin): ExTRI2, GEREDB (4 up, 1 down); PMID 16880407, 26531761, 28115699
- IL2 (interleukin 2): ExTRI2; PMID 15790515
- LRAT (lecithin retinol acyltransferase): ExTRI2; PMID 18652909
- HOXA3 (homeobox A3): ExTRI2 (2 up, 0 down); PMID 7823950, 18164278
- CNR1 (cannabinoid receptor 1): ExTRI2, GEREDB (2 up, 0 down); PMID 20410309
- MEIS1 (Meis homeobox 1): ExTRI2, NTNU Curated (2 up, 0 down); PMID 23264745
- IGFBP6 (insulin like growth factor binding protein 6): ExTRI2; PMID 18957410
- MYC (MYC proto-oncogene, bHLH transcription factor): ExTRI2 (2 up, 0 down); PMID 36183362
- GRP (gastrin releasing peptide): ExTRI2; PMID 9468588
- SLC2A1 (solute carrier family 2 member 1): ExTRI2; PMID 36183362
- KLF2 (KLF transcription factor 2): ExTRI2 (2 up, 0 down); PMID 23991366, 22396202
- CYP26A1 (cytochrome P450 family 26 subfamily A member 1): ExTRI2, TFactS, GEREDB (5 up, 1 down); PMID 9442090, 23638129, 15291358, 21381756, 9716180, 21521770, 18164278, 17663992
- TP53 (tumor protein p53): ExTRI2; PMID 28336971
- CDX1 (caudal type homeobox 1): ExTRI2; PMID 7644503
- GAS1 (growth arrest specific 1): ExTRI2; PMID 18164278
- AR (androgen receptor): ExTRI2; PMID 38168185
- CDC42 (cell division cycle 42): ExTRI2; PMID 36031407
- CD38 (CD38 molecule): ExTRI2; PMID 7511050
- KRT4 (keratin 4): ExTRI2; PMID 23638129
- LGR6 (leucine rich repeat containing G protein-coupled receptor 6): ExTRI2; PMID 37240382
- MMP9 (matrix metallopeptidase 9): ExTRI2 (2 up, 0 down); PMID 23798555, 24694005
- MMP2 (matrix metallopeptidase 2): ExTRI2 (2 up, 0 down); PMID 24694005, 10415749
- MGP (matrix Gla protein): ExTRI2; PMID 18703560
- GATA4 (GATA binding protein 4): ExTRI2; PMID 7823950
- CCL17 (C-C motif chemokine ligand 17): ExTRI2; PMID 23638129
- RBP1 (retinol binding protein 1): ExTRI2, TFactS; PMID 9234931, 23638129
- KLF4 (KLF transcription factor 4): ExTRI2; PMID 22337869
- IL2RB (interleukin 2 receptor subunit beta): ExTRI2; PMID 15790515
- SFRP2 (secreted frizzled related protein 2): ExTRI2; PMID 18164278
- NODAL (nodal growth differentiation factor): ExTRI2; PMID 14648846
- ITGB1 (integrin subunit beta 1): ExTRI2; PMID 28552962
- LAMB1 (laminin subunit beta 1): ExTRI2 (2 up, 0 down); PMID 2556699, 8636104
- HOXA1 (homeobox A1): ExTRI2, TFactS (4 up, 0 down); PMID 20231276, 8105479, 31283017, 21087926, 7823950, 8650243
- BMP2 (bone morphogenetic protein 2): ExTRI2; PMID 7823950
- CCND3 (cyclin D3): ExTRI2; PMID 9806360
- BGLAP (bone gamma-carboxyglutamate protein): ExTRI2, TRRUST, GEREDB (2 up, 0 down); PMID 9113387
- PCNA (proliferating cell nuclear antigen): ExTRI2 (2 up, 0 down); PMID 23798555, 36523991
- FOLR2 (folate receptor beta): ExTRI2, HTRI (2 up, 0 down); PMID 12543860, 20632143, 11071651
- CD24 (CD24 molecule): ExTRI2; PMID 37897947
- MMP13 (matrix metallopeptidase 13): ExTRI2 (2 up, 0 down); PMID 30587607
- FAS (Fas cell surface death receptor): ExTRI2; PMID 14991612
- SOX9 (SRY-box transcription factor 9): ExTRI2 (2 up, 0 down); PMID 23991366, 22396202
- MMP11 (matrix metallopeptidase 11): ExTRI2; PMID 10075839
- ABCB1 (ATP binding cassette subfamily B member 1): ExTRI2 (4 up, 0 down); PMID 28272990, 23798555
- CDK6 (cyclin dependent kinase 6): ExTRI2; PMID 37198667
- EMP1 (epithelial membrane protein 1): ExTRI2; PMID 18164278
- CYP26B1 (cytochrome P450 family 26 subfamily B member 1): ExTRI2; PMID 23638129
- SPINT1 (serine peptidase inhibitor, Kunitz type 1): ExTRI2; PMID 30370662
- GAP43 (growth associated protein 43): ExTRI2; PMID 7644503
- TGM2 (transglutaminase 2): ExTRI2 (6 up, 0 down); PMID 31666191, 30587607, 9187263, 10075839

Repressed targets (37):
- KRT5 (keratin 5): ExTRI2, GEREDB (1 up, 1 down); PMID 10805076, 28692043
- BEX1 (brain expressed X-linked 1): ExTRI2; PMID 9806360
- ABCA1 (ATP binding cassette subfamily A member 1): ExTRI2, GEREDB (3 up, 1 down); PMID 14560020
- HOXB1 (homeobox B1): ExTRI2; PMID 9869297
- JAK1 (Janus kinase 1): ExTRI2; PMID 15790515
- ZNF34 (zinc finger protein 34): ExTRI2; PMID 9806360
- DCTN6 (dynactin subunit 6): ExTRI2; PMID 37198667
- PRLR (prolactin receptor): ExTRI2; PMID 9888458
- CRABP1 (cellular retinoic acid binding protein 1): ExTRI2; PMID 9390004
- ISL1 (ISL LIM homeobox 1): ExTRI2; PMID 15649461
- RUNX1 (RUNX family transcription factor 1): ExTRI2; PMID 18164278
- CYP19A1 (cytochrome P450 family 19 subfamily A member 1): ExTRI2, TRRUST, NTNU Curated; PMID 11973645
- NANOG (Nanog homeobox): GEREDB; PMID 17442571
- TOP2B (DNA topoisomerase II beta): ExTRI2; PMID 34525346
- CXCL12 (C-X-C motif chemokine ligand 12): ExTRI2; PMID 30040873
- CDH1 (cadherin 1): ExTRI2 (0 up, 3 down); PMID 27756432
- DLK1 (delta like non-canonical Notch ligand 1): ExTRI2 (1 up, 1 down); PMID 23991366, 22396202
- HPGDS (hematopoietic prostaglandin D synthase): ExTRI2; PMID 9806360
- WNT3A (Wnt family member 3A): ExTRI2; PMID 12588859
- RARB (retinoic acid receptor beta): ExTRI2, TRRUST, TFactS, DoRothEA_A (1 up, 1 down); PMID 1310259, 18957410, 15649461, 7708726
- FGF8 (fibroblast growth factor 8): ExTRI2; PMID 12588859
- TIE1 (tyrosine kinase with immunoglobulin like and EGF like domains 1): ExTRI2, GEREDB (6 up, 1 down); PMID 18439490, 18164278
- OR7A17 (olfactory receptor family 7 subfamily A member 17): ExTRI2; PMID 34830183
- BCL2 (BCL2 apoptosis regulator): ExTRI2; PMID 15790515
- CDKN1A (cyclin dependent kinase inhibitor 1A): ExTRI2 (0 up, 2 down); PMID 37198667, 23798555
- FGF4 (fibroblast growth factor 4): ExTRI2; PMID 8108126, 9692555
- POU5F1 (POU class 5 homeobox 1): GEREDB; PMID 17442571
- RXRA (retinoid X receptor alpha): ExTRI2; PMID 16751185
- JAK3 (Janus kinase 3): ExTRI2 (0 up, 2 down); PMID 15790515
- FN1 (fibronectin 1): ExTRI2; PMID 25947075
- VEGFA (vascular endothelial growth factor A): ExTRI2; PMID 30040873
- ABCC8 (ATP binding cassette subfamily C member 8): ExTRI2; PMID 10319995
- ADIPOQ (adiponectin, C1Q and collagen domain containing): ExTRI2; PMID 27729412
- MC1R (melanocortin 1 receptor): ExTRI2; PMID 9610863
- LMNA (lamin A/C): ExTRI2; PMID 28566555
- RARA (retinoic acid receptor alpha): ExTRI2; PMID 14560020
- SOX2 (SRY-box transcription factor 2): ExTRI2; PMID 25171789

Targets with no sign in the literature, given a positive sign by the database's default rules (46):
- AHR (aryl hydrocarbon receptor): ExTRI2; PMID 21807577
- ALDH1A3 (aldehyde dehydrogenase 1 family member A3): ExTRI2; PMID 33472949
- AMH (anti-Mullerian hormone): TFactS
- APOA1 (apolipoprotein A1): ExTRI2; PMID 1324421
- BAG1 (BAG cochaperone 1): ExTRI2; PMID 11804787
- CCNC (cyclin C): ExTRI2; PMID 19683536
- CDK1 (cyclin dependent kinase 1): ExTRI2; PMID 23518499
- CEBPA (CCAAT enhancer binding protein alpha): ExTRI2; PMID 32089684
- CETP (cholesteryl ester transfer protein): TFactS
- CPSF6 (cleavage and polyadenylation specific factor 6): ExTRI2; PMID 36799929, 35544458
- CTNNB1 (catenin beta 1): TFactS
- DAB2 (DAB adaptor protein 2): ExTRI2; PMID 15754000
- EGFR (epidermal growth factor receptor): ExTRI2, GEREDB; PMID 1515368
- EMP3 (epithelial membrane protein 3 (MAM blood group)): ExTRI2; PMID 18164278
- FOSL1 (FOS like 1, AP-1 transcription factor subunit): ExTRI2; PMID 32089684
- FOXC1 (forkhead box C1): IntAct; PMID 25303530
- GPRC5A (G protein-coupled receptor class C group 5 member A): HTRI; PMID 19279407
- GREB1 (growth regulating estrogen receptor binding 1): IntAct; PMID 25303530
- HAS2 (hyaluronan synthase 2): DoRothEA_A
- HNRNPC (heterogeneous nuclear ribonucleoprotein C): ExTRI2; PMID 35544458, 36799929
- HNRNPM (heterogeneous nuclear ribonucleoprotein M): ExTRI2; PMID 36799929
- HOXD4 (homeobox D4): ExTRI2; PMID 10559481
- HSD11B1 (hydroxysteroid 11-beta dehydrogenase 1): ExTRI2; PMID 19179438
- IVL (involucrin): ExTRI2, NTNU Curated; PMID 9058591
- KIT (KIT proto-oncogene, receptor tyrosine kinase): ExTRI2; PMID 28442062
- LGR5 (leucine rich repeat containing G protein-coupled receptor 5): ExTRI2; PMID 33472949
- MDK (midkine): ExTRI2; PMID 15754000
- MIF (macrophage migration inhibitory factor): TFactS
- MTHFD1 (methylenetetrahydrofolate dehydrogenase, cyclohydrolase and formyltetrahydrofolate synthetase 1): ExTRI2; PMID 36928982
- NCOA1 (nuclear receptor coactivator 1): TFactS
- NCOA3 (nuclear receptor coactivator 3): TFactS
- NKX2-1 (NK2 homeobox 1): TFactS
- NPM1 (nucleophosmin 1): ExTRI2; PMID 35544458, 36799929
- NR3C1 (nuclear receptor subfamily 3 group C member 1): ExTRI2; PMID 19179438
- NUP98 (nucleoporin 98 and 96 precursor): ExTRI2; PMID 35544458, 36799929
- PML (PML nuclear body scaffold): ExTRI2; PMID 35544458, 36799929
- PNRC1 (proline rich nuclear receptor coactivator 1): TFactS
- PPARG (peroxisome proliferator activated receptor gamma): ExTRI2; PMID 32089684
- RBP2 (retinol binding protein 2): ExTRI2, NTNU Curated; PMID 8015546, 1324421
- S100A8 (S100 calcium binding protein A8): TFactS
- S100A9 (S100 calcium binding protein A9): TFactS
- SFTPB (surfactant protein B): TFactS
- SNAI1 (snail family transcriptional repressor 1): ExTRI2; PMID 25504116
- SOX15 (SRY-box transcription factor 15): ExTRI2; PMID 30120411
- TACC1 (transforming acidic coiled-coil containing protein 1): ExTRI2; PMID 30120411
- THBD (thrombomodulin): TRRUST; PMID 11036068
